YrxA regulon
Bacillus subtilis 168, DBTBS 4.1

Factor type: Helix-turn-helix
Positions: relative to the transcription start

Repressed targets (5):
Operon nadBCA
  - nadB, L-aspartate oxidase: SigA promoter, site CATCCGGTCTTCCTCCATCCGTTCTCCATAAAAAACTCTTGAGTTTATTTTATCCTTGTGTAAATATAGGTGTCAAGACAGGTGTAAACAACAGGAGGATGGCATATG at -74:+34, Sun D & Setlow P (1993): HM; Rossolillo P, et al. (2005): GS RT-PCR
  - nadC, nicotinate-nucleotide pyrophosphorylase (quinolinate phosphoribosyltransferase)
  - nadA, quinolinate synthetase
Operon nifS-yrxA
  - nifS, desulfurase involved in iron-sulfur clusters for NAD biosynthesis: SigA promoter, site CATATGCCATCCTCCTGTTGTTTACACCTGTCTTGACACCTATATTTACACAAGGATAAAATAAACTCAAGAGTTTTTTATGGAGAACGGATGGAGGAAGACCGGATG at -68:+40, Sun D & Setlow P (1993): HM; Rossolillo P, et al. (2005): GS RT-PCR
  - yrxA
